Curated chemical-gene interactions, Comparative Toxicogenomics Database
Organism: Ovis aries

Interactions in context:
- PTGS1 protein results in increased oxidation of and results in increased activity of the compound (PMID 19374330)
- Colforsin promotes the reaction [the compound promotes the reaction [SLC5A1 protein results in increased uptake of Glucose]] (PMID 12042442)
- the compound promotes the reaction [SLC5A1 protein results in increased uptake of Glucose] (PMID 12042442)
- Isoproterenol promotes the reaction [the compound promotes the reaction [SLC5A1 protein results in increased uptake of Glucose]] (PMID 12042442)
- N-(2-(4-bromocinnamylamino)ethyl)-5-isoquinolinesulfonamide inhibits the reaction [the compound promotes the reaction [SLC5A1 protein results in increased uptake of Glucose]] (PMID 12042442)
- Terbutaline promotes the reaction [the compound promotes the reaction [SLC5A1 protein results in increased uptake of Glucose]] (PMID 12042442)

Compound: Epinephrine (MeSH D004837)
